Organism: Rattus norvegicus
Source: CORUM 5.0

Subunits:
Napa
Nsf
Stx1a

Complex: Nsf-Stx1a-Napa complex